# Rxrg, retinoid X receptor gamma (Rattus norvegicus)

Lipid-related gene in the LIPID MAPS Proteome Database (LMP012788). Gene ID 83574. UniProt Q5BJR8.

Alternate names: retinoic acid receptor RXR-gamma; RXR gamma-1; retinoic X receptor gamma-1; nuclear receptor subfamily 2 group B member 3;
Map Location: 13q24
Summary: receptor for retinoid 9-cis-retinoic acid; may be involved in differentiation of limb myoblasts [RGD, Feb 2006]
Function: Receptor for retinoic acid. Retinoic acid receptors bind as heterodimers to their target response elements in response to their ligands, all-trans or 9-cis retinoic acid, and regulate gene expression in various biological processes. The RAR/RXR heterodimers bind to the retinoic acid response elements (RARE) composed of tandem 5'-AGGTCA-3' sites known as DR1-DR5. The high affinity ligand for RXRs is 9-cis retinoic acid (By similarity)
Similarity: Belongs to the nuclear hormone receptor family. NR2 subfamily
Similarity: Contains 1 nuclear receptor DNA-binding domain
Subcellular Location: Nucleus {ECO:0000255 PROSITE- ProRule:PRU00407}.
Subunit: Homodimer. Heterodimer with a RAR molecule. Binds DNA preferentially as a RAR/RXR heterodimer
Tissue Specificity: Resticted expression in adrenal gland, kidney, liver, brain and lungs. Strong expression in heart and lungs
KEGG pathways: Adipocytokine signaling pathway; Non-small cell lung cancer; Pathways in cancer; PPAR signaling pathway; Small cell lung cancer; Thyroid cancer; Thyroid hormone signaling pathway; Transcriptional misregulation in cancer
Reactome pathways: Gene Expression; Generic Transcription Pathway; Nuclear Receptor transcription pathway
GO function: 9-cis retinoic acid receptor activity (IEA); sequence-specific DNA binding (IEA); steroid hormone receptor activity (IEA); zinc ion binding (IEA)
GO process: cellular response to hormone stimulus (IEP); heart development (IEP); neuron differentiation (IEP); peripheral nervous system development (IEP); positive regulation of transcription from RNA polymerase II promoter (IEA); regulation of myelination (IDA); response to organic cyclic compound (IEP); response to retinoic acid (IEP); skeletal muscle tissue development (IEP)
GO component: nucleus (IDA)
Domains: Nuclear hormone receptor, ligand-binding; Nuclear hormone receptor, ligand-binding, core; Nuclear/hormone receptor activator site AF-1; Retinoid X receptor/HNF4; Steroid hormone receptor; Zinc finger, NHR/GATA-type; Zinc finger, nuclear hormone receptor-type